PEF1 protein (gene PEF1, UniProt A5D7S6, BMDBP02734)

Organism: Bos taurus
Type: enzyme
General function: Carbohydrate transport and metabolism

Associated metabolites:
Calcium